An enzyme

This enzyme is Deleted entry.
EC 3.4.21.58
Class: Hydrolases > Acting on peptide bonds (peptidases) > Serine endopeptidases

Comment
  Deleted entry: prohormone serine proteinase

History
  EC 3.4.21.58 created 1989, deleted 1992
